Regulon: NorR regulon
Species: Ralstonia solanacearum GMI1000
Database: RegPrecise 3
Biological process: Nitrosative stress response
Effector: Nitric oxide
Regulator family: Fis
Regulator locus tag: RS02290
Regulog: NorR - Ralstonia
Regulator type: Transcription factor
Regulation mode: activator (repressor)
Size: 2 genes in 2 operons
Method: comparative genomics reconstruction; positions are relative to the first gene's start codon

Regulated operons:
- norR. Sites: CTGGGTAAAATCGACCGCA at -62 (score 4.7); CAAGGTTCTTTTCACCCTC at -36 (score 4). Genes: norR (RS02290): anaerobic nitric oxide reductase transcription regulator, Fis family.
- norA. Sites: CATGGTTGGAATTACCTGA at -168 (score 4.2); GAGGGTGAAAAGAACCTTG at -148 (score 4); TGCGGTCGATTTTACCCAG at -122 (score 4.7). Genes: norA (RS02289): Nitric oxide-dependent regulator DnrN or NorA.
